L-proline degradation I (MetaCyc pathway; reactions matched in BKMS-react)

1. L-glutamate 5-semialdehyde + NAD+ + H2O = L-glutamate + NADH + H+
   enzyme: succinate-semialdehyde dehydrogenase (NAD+) (EC 1.2.1.24) [Homo sapiens ALDH2, ALDH5A1; Mus musculus Aldh2, Aldh5a1; Escherichia coli K-12 puuC; Arabidopsis thaliana ALDH5F1]; glutamate-5-semialdehyde dehydrogenase (EC 1.2.1.41) [Homo sapiens ALDH18A1; Mus musculus Aldh18a1; Saccharomyces cerevisiae S288C PRO2; Escherichia coli K-12 proA; Arabidopsis thaliana P5CSA, P5CSB; Bacillus subtilis subsp. subtilis str. 168 proA]; aldehyde dehydrogenase [NAD(P)+] (EC 1.2.1.5) [Homo sapiens ALDH3A1, ALDH3B1; Mus musculus Aldh3a1, Aldh3b1; Saccharomyces cerevisiae S288C ALD4]; L-glutamate gamma-semialdehyde dehydrogenase (EC 1.2.1.88) [Homo sapiens ALDH4A1; Mus musculus Aldh4a1; Saccharomyces cerevisiae S288C PUT2; Escherichia coli K-12 putA; Arabidopsis thaliana ALDH12A1; Bacillus subtilis subsp. subtilis str. 168 putC, rocA]
   note: the second step of two-step reaction (see R00707, R03314+R00245)   following after R03314; natural substrates
   ids: KEGG R00245; MetaCyc RXN-14116; SABIO-RK 11705,756; BRENDA BR36889
2. L-glutamate 5-semialdehyde = (S)-1-pyrroline-5-carboxylate + H+ + H2O
   enzyme: no enzyme assigned; spontaneous reaction (EC 0.0.0.0)
   note: non enzymatic; natural substrates
   ids: KEGG R03314; MetaCyc SPONTPRO-RXN; BRENDA BR52883
3. electron-transfer quinone + L-proline = electron-transfer quinol + H+ + (S)-1-pyrroline-5-carboxylate
   enzyme: proline dehydrogenase (EC 1.5.5.2) [Homo sapiens PRODH2, PRODH; Mus musculus Prodh2, Prodh; Saccharomyces cerevisiae S288C PUT1; Escherichia coli K-12 putA; Arabidopsis thaliana POX1, POX2; Bacillus subtilis subsp. subtilis str. 168 fadM, putB]
   note: natural substrates
   ids: MetaCyc RXN-14903
Gene names in square brackets are Swiss-Prot proteins with that EC number.